Organism: Homo sapiens
Source: miRTarBase
Content: experimentally tested microRNA to target interactions; genes are those of the organism named

Weak evidence from HITS-CLIP, PMID 19536157 (23):
TPCN2, TXNDC12, PCMTD1, CSTF2T, CCDC18, IL1RAPL1, VLDLR, SETDB2, PSMC2, CCDC62, GLUD2, SLC25A40, DIP2A, COL19A1, ZNF706, SRGAP1, CXCL3, NUP50, DGKH, HIF1AN, ARMC10, NGRN, WIZ

Weak evidence from HITS-CLIP, PMID 23824327 (10):
ADAMTS18 CHCT1 DOK6 PTAR1 RASGRP1 SLC8A1 SPOP SRSF2 TRIP11 WIPF2

Weak evidence from HITS-CLIP, PMID 24906430 (1):
INVS

Weak evidence from HITS-CLIP, PMID 28735896 (1):
- CMTM6 (CKLF like MARVEL transmembrane domain containing 6)

Weak evidence from PAR-CLIP, PMID 20371350 (8):
- LBR (lamin B receptor)
- PTP4A1 (protein tyrosine phosphatase 4A1)
- ZBED3 (zinc finger BED-type containing 3)
- RELA (RELA proto-oncogene, NF-kB subunit)
- EIF4G2 (eukaryotic translation initiation factor 4 gamma 2)
- TMEM41A (transmembrane protein 41A)
- ID4 (inhibitor of DNA binding 4)
- RRAS2 (RAS related 2)

Weak evidence from PAR-CLIP, PMID 21572407 (5):
SRP54, NUP37, PDIK1L, CDK1, ELOVL5

Weak evidence from PAR-CLIP, PMID 22012620 (14):
- ANP32E (acidic nuclear phosphoprotein 32 family member E)
- CBR1 (carbonyl reductase 1)
- CCDC43 (coiled-coil domain containing 43)
- EFNB2 (ephrin B2)
- GPR176 (G protein-coupled receptor 176)
- HOXD1 (homeobox D1)
- HPSE (heparanase)
- MBNL1 (muscleblind like splicing regulator 1)
- NUDT21 (nudix hydrolase 21)
- QKI (QKI, KH domain containing RNA binding)
- SLC38A2 (solute carrier family 38 member 2)
- TOMM20 (translocase of outer mitochondrial membrane 20)
- ZNF100 (zinc finger protein 100)
- ZNF431 (zinc finger protein 431)

Weak evidence from PAR-CLIP, PMID 22100165 (30):
- TOM1L2 (target of myb1 like 2 membrane trafficking protein)
- TRIM5 (tripartite motif containing 5)
- LRRC57 (leucine rich repeat containing 57)
- SREK1IP1 (SREK1 interacting protein 1)
- MCTS1 (MCTS1 re-initiation and release factor)
- GAS7 (growth arrest specific 7)
- CYP3A5 (cytochrome P450 family 3 subfamily A member 5)
- ACTBL2 (actin beta like 2)
- BTC (betacellulin)
- THRB (thyroid hormone receptor beta)
- CSRP1 (cysteine and glycine rich protein 1)
- TRMT5 (tRNA methyltransferase 5)
- HMGN2 (high mobility group nucleosomal binding domain 2)
- GEMIN6 (gem nuclear organelle associated protein 6)
- GPR63 (G protein-coupled receptor 63)
- SEM1 (SEM1 26S proteasome subunit)
- TYRP1 (tyrosinase related protein 1)
- STOX2 (storkhead box 2)
- UBXN2A (UBX domain protein 2A)
- POU2F1 (POU class 2 homeobox 1)
- ENOX1 (ecto-NOX disulfide-thiol exchanger 1)
- TMEM47 (transmembrane protein 47)
- NUP42 (nucleoporin 42)
- VSNL1 (visinin like 1)
- RBM3 (RNA binding motif protein 3)
- ABI2 (abl interactor 2)
- CTNND1 (catenin delta 1)
- RYBP (RING1 and YY1 binding protein)
- ABHD2 (abhydrolase domain containing 2, acylglycerol lipase)
- UBE2Q1 (ubiquitin conjugating enzyme E2 Q1)

Weak evidence from PAR-CLIP, PMID 22291592 (2):
PAX6, LRRC40

Weak evidence from PAR-CLIP, PMID 23446348 (8):
PRDX3, NR2C2, PPIL1, PPIG, DSE, MON1B, ZFHX4, CACNG7

Weak evidence from PAR-CLIP, PMID 23592263 (6):
ZNF367, BCL2L11, STARD7, VMP1, EOGT, NETO2

Weak evidence from PAR-CLIP, PMID 24398324 (3):
SREK1, RPS6KB1, CDC50B

Weak evidence from PAR-CLIP, PMID 27292025 (4):
TNFRSF10B TERT GPRC5B H2BC12

microRNA: hsa-miR-3161
